Regulated entity: TYSND1
Type: protein
Organism: Homo sapiens
Identifier: Q2T9J0
Protein name: Peroxisomal leader peptide-processing protease

Curated causal relations that act on it:
- LONP2 (Lon protease homolog 2, peroxisomal) destabilizes TYSND1 by cleavage.
  Evidence (PMID 22002062; Homo sapiens, HeLa cell): Self-cleavage of Tysnd1 in the active oligomer most likely inactivates its protease activity. Subsequently, the cleaved products are degraded by PsLon and removed from the Tysnd1 oligomer.
- TYSND1 (Peroxisomal leader peptide-processing protease) down-regulates the activity of TYSND1 by cleavage.
  Evidence (PMID 22002062; Homo sapiens, HeLa cell): Self-cleavage of Tysnd1 in the active oligomer most likely inactivates its protease activity. Subsequently, the cleaved products are degraded by PsLon and removed from the Tysnd1 oligomer.